# S-Methyl-1-thio-D-ribulose 5-phosphate
KEGG compound C22360

[Reactions]
  S-Methyl-5-thio-D-ribulose 1-phosphate <=> S-Methyl-1-thio-D-ribulose 5-phosphate (R12719, EC 5.3.3.23)
